Pathway: betaine biosynthesis via choline pathway
Organism: Brucella abortus (strain 2308)

Class: Amine and polyamine biosynthesis

Regulator: HTH-type transcriptional regulator BetI, gene betI (BAB1_0578), UniProt Q2YMS6
  Function: Repressor involved in the biosynthesis of the osmoprotectant glycine betaine. It represses transcription of the choline transporter BetT and the genes of BetAB involved in the synthesis of glycine betaine (By similarity).

Sub-pathway: betaine from betaine aldehyde
Step 1 of 1: Betaine aldehyde dehydrogenase, gene betB (BAB1_0576), UniProt Q2YMP8, EC 1.2.1.8
  betaine aldehyde + NAD(+) + H2O => glycine betaine + NADH + 2 H(+) [RHEA:15305]
  Cofactors: K(+)
  Function: Involved in the biosynthesis of the osmoprotectant glycine betaine. Catalyzes the irreversible oxidation of betaine aldehyde to the corresponding acid.
  Evidence for the pathway: by sequence model
